Pairing Strategies for Benzofused Sultam Synthesis
A Formal [4+4] Complementary Ambiphile Pairing (CAP) Reaction: A New Cyclization Pathway for ortho-Quinone Methides. Thiwanka B. Samarakoon, et al. Org Lett. ;12(10):2182-2185. PMC2888001, F1
